Pathway figure: TLR4 signaling pathway in the DN on the basis of literatures
Paper: The Interplay of Renin-Angiotensin System and Toll-Like Receptor 4 in the Inflammation of Diabetic Nephropathy. Qi Feng, et al. J Immunol Res. 2020;2020:6193407. PMC7210546, F2
Automatic matches of the figure's words to Homo sapiens gene names (unchecked): TLR4, TIRAP, MYD88, TRAF6, IRF3
Automatic matches of the figure's words to Mus musculus gene names (unchecked): Tlr4, Tirap, Myd88, Traf6, Irf3

Caption: TLR4 signaling pathway in the DN on the basis of literatures. Activation of TLR4 initiates the MyD88-dependent and MyD88-independent pathways. Moreover, the pathways converge in the activation of NF-κB, which is responsible for the synthesis and secretion of proinflammatory cytokines, chemokines, cell adhesion molecules, and profibrotic markers involved in inflammation and fibrosis, eventually leading to diabetic nephropathy. HSPs: heat shock proteins; HMGB1: high-mobility-group box 1.
